Regulon: ArgR regulon
Species: Escherichia coli str. K-12 substr. MG1655
Database: RegPrecise 3
Biological process: Arginine biosynthesis; Arginine degradation
Effector: Arginine
Regulator family: ArgR
Regulator locus tag: b3237
Regulog: ArgR - Enterobacteriales
Regulator type: Transcription factor
Regulation mode: repressor
Size: 29 genes in 15 operons
Method: comparative genomics reconstruction; positions are relative to the first gene's start codon

Regulated operons:
Operon artP-artI-artQ-artM
  Sites: ATTGCATAATTATTCTGT at -73 (score 4.9); TGTCAATGAGTATTCAAT at -5 (score 4)
  artP (b0864): arginine ABC transporter, ATP-binding protein
  artI (b0863): arginine ABC transporter, substrate-binding protein
  artQ (b0862): arginine ABC transporter, permease protein
  artM (b0861): arginine ABC transporter, permease protein
Operon artJ
  Sites: ATTTCATTTAAATTATTT at -115 (score 3.8); ATTGCATATAAATTCACT at -87 (score 5.4)
  artJ (b0860): arginine ABC transporter, substrate-binding protein
Operon argA
  Sites: ACAGAATAAAAATACACT at -49 (score 4.6); TTCGAATAATCATGCAAA at -28 (score 4.5)
  argA (b2818): N-alpha-acetylglutamate synthase
Operon argF
  Sites: AATGAATAATTACACATA at -66 (score 4.4); AGTGAATTTTAATTCAAT at -45 (score 5.4)
  argF (b0273): ornithine carbamoyltransferase
Operon argF
  Sites: AATGAATAATCATCCATA at -64 (score 4.3); ATTGAATTTTAATTCATT at -43 (score 5.5)
  argF (b4254): ornithine carbamoyltransferase
Operon argR
  Site: TTTGCATAAAAATTCATC at -62 (score 4.9)
  argR (b3237): arginine repressor
Operon hisJ-hisQ-hisM-hisP
  Sites: GGTGCATTGAAATGCATA at -151 (score 4.2); AATGCATACTTAAGCATT at -141 (score 4.3); TAAGCATTTTTAATGAAA at -131 (score 3.8); AATGAAAAATAATACGTC at -120 (score 3.7)
  hisJ (b2309): histidine ABC transporter, substrate-binding protein
  hisQ (b2308): histidine ABC transporter, permease protein
  hisM (b2307): histidine ABC transporter, inner membrane permease
  hisP (b2306): histidine ABC transporter, ATP-binding protein
Operon gltB-gltD
  Sites: ACTGCATAATCAATCAAA at -484 (score 4.4); ACCGAAATTTCATGCATA at -463 (score 3.8)
  gltB (b3212): glutamate synthase, large subunit
  gltD (b3213): glutamate synthase, small subunit
Operon astC-astA-astD-astB-astE
  Sites: TCTGCATAACATTGCGTT at -233 (score 3.7); ATCGCAAACGTATTCACT at -192 (score 3.6); ATTCACTTTATATGCACT at -181 (score 4.2)
  astC (b1748): acetylornithine and succinylornithine aminotransferase
  astA (b1747): arginine succinyltransferase
  astD (b1746): succinylglutamic semialdehyde dehydrogenase
  astB (b1745): succinylarginine dihydrolase
  astE (b1744): succinylglutamate desuccinylase
Operon carA-carB
  Sites: TGTGAATTAATATGCAAA at -49 (score 5.2); AGTGAGTGAATATTCTCT at -28 (score 3.9)
  carA (b0032): carbamoyl-phosphate synthase small subunit
  carB (b0033): carbamoyl-phosphate synthase large subunit
Operon argC-argB-argH
  Sites: TATCAATATTCATGCAGT at -127 (score 4.1); TATGAATAAAAATACACT at -106 (score 5)
  argC (b3958): N-acetyl-gamma-glutamyl-phosphate reductase
  argB (b3959): acetylglutamate kinase
  argH (b3960): hypothetical protein
Operon argG
  Sites: AGCGCATTATTTTACAAA at -145 (score 4.1); TTTGCATAAAAATTCAGT at -69 (score 5.2)
  argG (b3172): argininosuccinate synthase
Operon argE
  Sites: AGTGTATTTTTATTCATA at -65 (score 5); ACTGCATGAATATTGATA at -44 (score 4.1)
  argE (b3957): acetylornithine deacetylase
Operon argD
  Site: AGTGATTTTTTATGCATA at -69 (score 4.8)
  argD (b3359): acetylornithine/succinyldiaminopimelate aminotransferase
Operon ybgH
  Sites: AATGTATATTTATGCAAT at -129 (score 5.2); ATTGCATAAATAATCAGA at -101 (score 4.8)
  ybgH (b0709): amino acid/peptide transporter
